S-adenosyl-L-methionine biosynthesis in Chlamydomonas reinhardtii (Chlamydomonas smithii)

Class: Amino-acid biosynthesis

Sub-pathway: S-adenosyl-L-methionine from L-methionine
Step 1 of 1: S-adenosylmethionine synthase, gene METM, UniProt A8HYU5, EC 2.5.1.6
  L-methionine + ATP + H2O = S-adenosyl-L-methionine + phosphate + diphosphate [RHEA:21080]
  Cofactors: Mn(2+), Mg(2+), Co(2+), K(+)
  Location: Cytoplasm
  Function: Catalyzes the formation of S-adenosylmethionine from methionine and ATP. The reaction comprises two steps that are both catalyzed by the same enzyme: formation of S-adenosylmethionine (AdoMet) and triphosphate, and subsequent hydrolysis of the triphosphate.
  Evidence for the pathway: by similarity
